Automatic matches of the figure's words to Homo sapiens gene names (unchecked): RHOA, RHO, JAG1, NOTCH1, SIRT6
Automatic matches of the figure's words to Mus musculus gene names (unchecked): Rhoa, Rho, Jag1, Notch1, Notch2, Mir146, Sirt6

Caption: Modulation of podocyte Notch1 signaling in diabetic nephropathy (DN). (A) Pharmacological inhibition of active Notch1 inducers. Ang II and TGF-β drive podocyte injury in diabetes through the activation of Notch1 signaling. Following Jag1 engagement Notch1 is cleaved by γ-secretase and the released Notch1 intracellular domain (NICD1), via Hes1, induces sustained Snail expression, which represses nephrin, leading to podocyte dedifferentiation. On the other hand, NICD1 downregulates Notch2 and NICD2 and activates proapoptotic pathways, promoting podocyte apoptosis. Targeting Ang II by RAS inhibition and TGF-β-induced upregulation of Jag1 with the Rho kinase inhibitor fasudil prevents Notch1-mediated podocyte phenotypic changes and loss, ameliorating DN (B,C). Epigenetic regulation of Notch1 signaling through miRNAs (B) or posttranslational histone modification (C). (B) In normal, mature, differentiated podocytes miR-146a and miRNA 34a/c prevent Notch1 signaling activation by targeting the 3′UTR of Notch1 or both Notch1 and Jag1, thus decreasing their mRNA and protein expression. Conversely, diabetes and hyperglycemia-induced downregulation of miR-146a and miRNA 34a/c result in Notch1 signaling activation in podocytes (C) In healthy podocytes the trimethylation of lysine residue 27 on histone protein H3 (H3K27me3) in the Jag1 promoter and the Sirt6-mediated deacetylation of lysine residue nine on histone protein H3 (H3K9) in the Notch1 promoter keep the Notch1 signaling pathway silent. In diabetes, reduced H3K27me3 – dependent on the overexpression of the demethylase UTX–and increased H3K9ac due to Sirt6 downregulation relieve the repression of Jag1 and Notch1, respectively, switching on Notch1 signaling in podocytes. ACEi, angiotensin converting enzyme inhibitor; ARB, angiotensin receptor blocker; UTX, Jumonji C domain-containing family: ubiquitously transcribed tetratricopeptide repeat on chromosome X.
Paper: Diabetic Nephropathy: Novel Molecular Mechanisms and Therapeutic Targets. Carlamaria Zoja, et al. Front Pharmacol. 2020;11:586892. PMC7845653, F3
Pathway figure: Podocyte Notch1 signaling in diabetic nephropathy (DN)
